Pathway figure: Graphs showing the different regulation of glioma cell signaling when cells were cultured on biomatrix, myelin and unmyelinated tissue (retina)
Paper: Dissecting the Inter-Substrate Navigation of Migrating Glioblastoma Cells with the Stripe Assay Reveals a Causative Role of ROCK. Sonja Mertsch, et al. Mol Neurobiol. 2013 Aug;48(1):169-179. PMC3718996, F8
Candidate Homo sapiens genes, from OCR of the figure and alias matching: RHOA, ROCK2, LIMK2, LIMK1

Caption: Graphs showing the different regulation of glioma cell signaling when cells were cultured on biomatrix, myelin and unmyelinated tissue (retina). Arrows indicate the up- and downregulation of intracellular signaling members of the Rho kinase pathway. These differences likely explain that alternative pathways exist for migration on different substrates
